Organism: Mus musculus
Source: CellChatDB v2

Ligand -> receptor pairs (+ joins subunits):
- Siglec1 -> Spn (cell-cell contact; KEGG: mmu04514; PMID 11238599)

Ligand-side genes: Siglec1 (Sialoadhesin)
Receptor genes: Spn (Leukosialin)

Signalling family: SN signalling